Candidate Homo sapiens genes, from OCR of the figure and alias matching: IRF3, TBK1, CGAS
Candidate Mus musculus genes, from OCR of the figure and alias matching: oh, Irf3, Tbk1, Cgas

Caption: Innate immune sensing of bacterial cyclic dinucleotides and microbial DNA through the cGAS-STING pathway. Reproduced from Figure 1 of the work of [] with permission from Copyright Clearance Center, Inc. ER: endoplasmic reticulum; TBK-1: TANK-binding kinase 1; IRF3: interferon regulatory factor 3; NF-κB: nuclear factor kappa B; IFN-β: interferon-β.
Paper: The Promise and Challenges of Cyclic Dinucleotides as Molecular Adjuvants for Vaccine Development. Hongbin Yan, et al. Vaccines (Basel). 2021 Aug;9(8):917. PMC8402453, F4
Pathway figure: Promise and Challenges of Cyclic Dinucleotides as Molecular Adjuvants for Vaccine Development
